Pathway: IMP biosynthesis via de novo pathway
Organism: Bacillus velezensis (strain DSM 23117 / BGSC 10A6 / LMG 26770 / FZB42) (Bacillus amyloliquefaciens subsp. plantarum)

Class: Purine metabolism

Sub-pathway: N(2)-formyl-N(1)-(5-phospho-D-ribosyl)glycinamide from N(1)-(5-phospho-D-ribosyl)glycinamide (formate route)
Step 1 of 1: Formate-dependent phosphoribosylglycinamide formyltransferase, gene purT (RBAM_002690), UniProt A7Z0Z2, EC 6.3.1.21
  N(1)-(5-phospho-beta-D-ribosyl)glycinamide + formate + ATP => N(2)-formyl-N(1)-(5-phospho-beta-D-ribosyl)glycinamide + ADP + phosphate + H(+) [RHEA:24829]
  Evidence for the pathway: by sequence model

Sub-pathway: 5-amino-1-(5-phospho-D-ribosyl)imidazole from N(2)-formyl-N(1)-(5-phospho-D-ribosyl)glycinamide
Step 1 of 2: Phosphoribosylformylglycinamidine synthase subunit PurL, gene purL (RBAM_006900), UniProt A7Z249, EC 6.3.5.3
  N(2)-formyl-N(1)-(5-phospho-beta-D-ribosyl)glycinamide + L-glutamine + ATP + H2O = 2-formamido-N(1)-(5-O-phospho-beta-D-ribosyl)acetamidine + L-glutamate + ADP + phosphate + H(+) [RHEA:17129]
  Location: Cytoplasm
  Evidence for the pathway: by sequence model
Step 1 of 2: Phosphoribosylformylglycinamidine synthase subunit PurQ, gene purQ (RBAM_006890), UniProt A7Z248, EC 6.3.5.3, 3.5.1.2
  N(2)-formyl-N(1)-(5-phospho-beta-D-ribosyl)glycinamide + L-glutamine + ATP + H2O = 2-formamido-N(1)-(5-O-phospho-beta-D-ribosyl)acetamidine + L-glutamate + ADP + phosphate + H(+) [RHEA:17129]
  L-glutamine + H2O = L-glutamate + NH4(+) [RHEA:15889]
  Location: Cytoplasm
  Function: Part of the phosphoribosylformylglycinamidine synthase complex involved in the purines biosynthetic pathway. Catalyzes the ATP-dependent conversion of formylglycinamide ribonucleotide (FGAR) and glutamine to yield formylglycinamidine ribonucleotide (FGAM) and glutamate. The FGAM synthase complex is composed of three subunits. PurQ produces an ammonia molecule by converting glutamine to glutamate. PurL transfers the ammonia molecule to FGAR to form FGAM in an ATP-dependent manner. PurS interacts with PurQ and PurL and is thought to assist in the transfer of the ammonia molecule from PurQ to PurL.
  Evidence for the pathway: by sequence model
Step 2 of 2: Phosphoribosylformylglycinamidine cyclo-ligase, gene purM (RBAM_006920), UniProt A7Z251, EC 6.3.3.1
  2-formamido-N(1)-(5-O-phospho-beta-D-ribosyl)acetamidine + ATP = 5-amino-1-(5-phospho-beta-D-ribosyl)imidazole + ADP + phosphate + H(+) [RHEA:23032]
  Location: Cytoplasm
  Evidence for the pathway: by sequence model
